A compound

Properties
* Formula: C3H5N3O4
* Exact mass: 147.0280
* Mol weight: 147.09

Reactions
* Cyanuric acid + H2O <=> this compound (R12332, EC 3.5.2.15)
* this compound + H2O <=> Urea-1,3-dicarboxylate + Ammonia (R12333, EC 3.5.1.131)
* this compound <=> Biuret + CO2 (R12335)

Pathways
* Atrazine degradation (map00791)
* Metabolic pathways (map01100)
* Microbial metabolism in diverse environments (map01120)

The compound described above: 1-Carboxybiuret
KEGG compound C22084
Also called: N-[(Carbamoylamino)carbonyl]carbamate

Cross-references
* PubChem: 384585142
